CTP biosynthesis via salvage pathway in Lactococcus lactis subsp. cremoris (strain SK11)

Class: Pyrimidine metabolism

Sub-pathway: CTP from cytidine
Step 1 of 3: Uridine kinase, gene udk (LACR_1825), UniProt Q02XK6, EC 2.7.1.48
  uridine + ATP = UMP + ADP + H(+) [RHEA:16825]
  cytidine + ATP = CMP + ADP + H(+) [RHEA:24674]
  Location: Cytoplasm
  Evidence for the pathway: by sequence model
